DDX3X (Homo sapiens): relations recorded in PhosphoSitePlus

DDX3X has its phosphorylation controlled by AURKB [PMID 17924679, 18212344, 18669648, 18691976, 19276368, 19413330 and 30 more]; CDK1 [PMID 16280325, 17379183, 18220336, 19276368, 20068231, 21406692 and 9 more]; CDK2 [PMID 16280325, 17379183, 21406692, 25159151]; IKBKE [PMID 18212344, 21712546, 23312004, 23478265, 23749302, 24275569 and 3 more].